Signal transduction pathways in the airway epithelia
Molecular architecture of the fruit fly's airway epithelial immune system. Christina Wagner, et al. BMC Genomics. 2008;9:446-446. PMC2566315, Figure 3

Signal transduction pathways in the airway epithelia. Among the 4 signal transduction pathways relevant for the innate immune response of the fly, only the Toll-pathway is not represented by all vital members (A, E). In opposite, the other pathway that terminates into activation of NF-kB factors, the IMD-pathway, is functional, because all corresponding genes are expressed (B, E). The JNK-pathway should also be functional because all relevant members are present (C). JAK/STAT signalling depends only on a very limited number of genes. The complete set of genes required for its activation is expressed in the airways (D). In addition, JAK/STAT-signalling can be visualized in the terminal tracheal structures using a STAT::gfp reporter system (F, 19).

Text mining of the figure suggests these Drosophila melanogaster genes: imd, Tak1, hop, Dredd, Dif, Pu, Fadd, unp
